An enzyme

## Reaction
  phloretin + H2O = phloretate + phloroglucinol

## Reactions in KEGG
  3-Hydroxyphloretin + H2O <=> 3,4-Dihydroxyphenylpropanoate + Phloroglucinol (R13082)
  Phloretin + H2O <=> Phloretate + Phloroglucinol (R02901)

## Substrates
  phloretin; H2O

## Products
  phloretate; phloroglucinol

## Pathways
  Degradation of flavonoids (map00946)
  Metabolic pathways (map01100)

This enzyme is phloretin hydrolase.
EC 3.7.1.4
Class: Hydrolases > Acting on carbon-carbon bonds > In ketonic substances
Systematic name: phloretin acylhydrolase (phloroglucinol-forming)
Also called: ErPhy; lactase-phlorerin hydrolase; C-acylphenol hydrolase; 2',4,4',6'-tetrahydroxydehydrochalcone 1,3,5-trihydroxybenzenehydrolase (incorrect)

## Comment
  Also hydrolyses other C-acylated phenols related to phloretin. Isolated from the fungus Aspergillus niger and the bacteria Pantoea agglomerans and Eubacterium ramulus.

## Orthologs
  phloretin hydrolase (phy, K22906)

## History
  EC 3.7.1.4 created 1972, modified 2018

## References
  Chatterjee AK and Gibbins LN. Metabolism of phloridzin by Erwinia herbicola: nature of the degradation products, and the purification and properties of phloretin hydrolase. J Bacteriol 100:594-600 (1969) PMID:5354935
  Minamikawa T et al. An inducible hydrolase from Aspergillus niger, acting on carbon-carbon bonds, for phlorrhizin and other C-acylated phenols. Biochem J 116:889-97 (1970) PMID:5441377
  Schoefer L et al. Cloning and expression of a phloretin hydrolase gene from Eubacterium ramulus and characterization of the recombinant enzyme. Appl Environ Microbiol 70:6131-7 (2004) PMID:15466559
